Reaction: isatinate = anthranilate
Not balanced or not checked.
Compounds:
- isatinate (MNXM11906; chebi:82904), C8H6NO3, charge -1, SMILES NC1=CC=CC=C1C(=O)C(=O)[O-]
- anthranilate (MNXM188; chebi:16567), C7H6NO2, charge -1, SMILES NC1=C(C(=O)[O-])C=CC=C1

The same reaction in each source database:
- ModelSEED: alpha-aminophenyl glyoxylate = Anthranilate

Names: RXN-3945.c

Source identifiers: ModelSEED rxn23883
MetaNetX MNXR176787
